MNXR186211: teichoic acid poly(glycerol phosphate) polymerase

Reaction: CMP (MNXM1103302) + (Gro-P)n-Gro-P-ManNAc-GlcNAc-PP-undecaprenol (MNXM12981) = Gro-P-beta-D-ManNAc-(1->4)-alpha-D-GlcNAc-PP-Und (MNXM21147) + CDP-glycerol (MNXM740148)
Not balanced or not checked.
EC numbers: 2.7.8.12 (teichoic acid poly(glycerol phosphate) polymerase)

The same reaction in each source database:
- ModelSEED rxn45281: CDPglycerol + prenyl-P-P-GlcNAc-ManNAc-P-Gro = CMP + Teichoic-P-Gro
